Reaction: (9Z)-octadecenoyl-CoA (MNXM1364155) + 2 Ferrocytochrome b5 (MNXM726616) + O2 (MNXM735438) = 2 Ferricytochrome b5 (MNXM726598) + (9Z,12Z)-octadecadienoyl-CoA (MNXM735506) + 2 H2O (WATER)
Not balanced or not checked.
Compounds:
- (9Z)-octadecenoyl-CoA (MNXM1364155; chebi:57387), C39H64N7O17P3S, charge -4, SMILES CCCCCCCC/C=C\CCCCCCCC(=O)SCCNC(=O)CCNC(=O)[C@H](O)C(C)(C)COP(=O)([O-])OP(=O)([O-])OC[C@H]1O[C@@H](N2C=NC3=C2N=CN=C3N)[C@H](O)[C@@H]1OP(=O)([O-])[O-]
- Ferrocytochrome b5 (MNXM726616; keggC:C00999)
- O2 (MNXM735438; chebi:15379), O2, charge 0, SMILES O=O
- Ferricytochrome b5 (MNXM726598; keggC:C00996)
- (9Z,12Z)-octadecadienoyl-CoA (MNXM735506; chebi:57383), C39H62N7O17P3S, charge -4, SMILES CCCCC/C=C\C/C=C\CCCCCCCC(=O)SCCNC(=O)CCNC(=O)[C@H](O)C(C)(C)COP(=O)([O-])OP(=O)([O-])OC[C@H]1O[C@@H](N2C=NC3=C2N=CN=C3N)[C@H](O)[C@@H]1OP(=O)([O-])[O-]
- H2O (WATER; mnx:WATER), H2O, charge 0, SMILES [H]O[H]

The same reaction in each source database:
- KEGG: Oleoyl-CoA + 2 Ferrocytochrome b5 + Oxygen + 2 H+ <=> Linoleoyl-CoA + 2 Ferricytochrome b5 + 2 H2O

Names: oleoyl-CoA,ferrocytochrome-b5:oxygen oxidoreductase (12,13 cis-dehydrogenating); acyl-CoA (9+3)-desaturase
EC numbers: 1.14.19.6 (acyl-CoA (9+3)-desaturase)
Source identifiers: KEGG R11043
MetaNetX MNXR150983
